Pparg: innate immunity interactions
Curated in InnateDB. Organism: Mus musculus.

Pparg physically associates with Pik3r1 promoter (physical association; Pik3r1 DNA). chromatin immunoprecipitation array, fibroblast, embryonic fibroblast cell line, PMID 24859974